Interleukin-15 signaling

Organism: Homo sapiens
Source: Reactome R-HSA-8983432; GO: interleukin-15-mediated signaling pathway (GO:0035723)

Part of: Interleukin-2 family signaling

The high affinity Interleukin-15 receptor is a heterotrimer of Interleukin-15 receptor subunit alpha (IL15RA), Interleukin-2 receptor subunit beta (IL2RB, CD122) and Cytokine receptor common subunit gamma (IL2RG, CD132). IL2RB and IL2RG are also components of the Interleukin-2 (IL2) receptor. Treatment of human T cells with Interleukin-15 (IL15) results in tyrosine phosphorylation of Tyrosine-protein kinase JAK1 (JAK1, Janus kinase 1) and Tyrosine-protein kinase JAK3 (JAK3, Janus kinase 3) (Johnston et al. 1995, Winthrop 2017). IL15 can signal by a process termed 'trans presentation', where IL15 bound by IL15 on one cell is trans-presented to IL2RB:IL2RG on another cell (Dubois et al. 2002) but can also participate in more 'traditional' cis signaling (Wu et al. 2008, Mishra et al. 2014) where all the three receptors are present on the same cell.
Stimulation of lymphocytes by IL15 release MAPK activation through GAB2/SHP2/SHC (GRB2-associated-binding protein 2/Tyrosine-protein phosphatase non-receptor type 11/SHC transforming protein 1 or 2) cascade activation (Gadina et al. 2000).
PMID: 12433361, 10849428, 18796634, 7568001, 28250461, 24737791

Steps, following the curated links (steps without a link are placed after those that make their inputs):

(1) IL15 binds IL15RA
Interleukin 15 (IL15) binds Interleukin 15 receptor subunit alpha (IL15RA, IL15Rα). The high affinity Interleukin 15 receptor is a heterotrimer of IL15RA, Interleukin 2 receptor subunit beta (IL2RB, IL2Rβ, IL15RB) and Cytokine receptor common subunit gamma (IL2RG, IL2Rγ). IL15RA is structurally related to the alpha subunit of the Interleukin-2 receptor and determines high affinity binding for Interleukin 15 (IL15) (Giri et al. 1994, 1995, Anderson et al. 1995, Dubois et al. 2002). More in detail, IL15RA binds specifically to IL15 with high affinity (Kd=30-100 pM), whereas IL2RA specifically binds to IL2 with a comparatively lower affinity (Kd=10-30 nM) (Bernard et al. 2004).
Inputs: IL15 [extracellular region] + IL15RA [plasma membrane]
Outputs: IL15:IL15RA [plasma membrane]
Where:
  IL15:IL15RA = complex of IL15, IL15RA
PMID: 12433361, 8530383, 7641685, 8026467, 15039446
Leads to: step 2

(2) IL15:IL15RA binds IL2RB:JAK1 and IL2RG:JAK3
The Interleukin-15 (IL15) / Interleukin-15 receptor subunit alpha (IL15RA, IL15Rα) complex binds Interleukin-2 receptor subunit beta (IL2RB, IL2Rβ), which is associated with Tyrosine-protein kinase JAK1 (JAK1) and Cytokine receptor common subunit gamma (IL2RG, IL2Rγ), which is associated with Tyrosine-protein kinase JAK3 (JAK3) (Johnston et al. 1995). The heterodimer of IL2RB and IL2RG can bind IL15 with low affinity but high affinity binding requires a third component, IL15RA (Giri et al. 1994, 1995, Anderson et al. 1995). This is a Black Box Event because it is not clear whether the beta and gamma subunits pre-associate before binding IL15:IL15RA.
Inputs: IL2RG:JAK3 + IL15:IL15RA + IL2RB:JAK1
Outputs: IL15RA:IL15:IL2RB:JAK1:IL2RG:JAK3
Compartment: plasma membrane
Where:
  IL2RG:JAK3 = complex of JAK3, IL2RG
  IL2RB:JAK1 = complex of IL2RB, JAK1
  IL15RA:IL15:IL2RB:JAK1:IL2RG:JAK3 = complex of IL2RG:JAK3, IL15:IL15RA, IL2RB:JAK1
PMID: 8530383, 7568001, 7641685, 8026467
Follows, from another pathway: IL2RB binds JAK1 (in Interleukin-2 signaling); IL2RG binds JAK3 (in Interleukin-2 signaling)
Leads to: step 3

(3) JAK3 is phosphorylated after IL15 stimulation
Tyrosine-protein kinase JAK1(JAK1) and Tyrosine-protein kinase JAK3 (JAK3) are believed to be phosphorylated after stimulation of the Interleukin-15 receptor complex by Interleukin-15 (IL15) (Johnston et al. 1995), though it has been reported that only JAK3 phosphorylation increases in response to IL15 (Krolopp et al. 2016). The Interleukin-15 receptor complex consists of IL15, Interleukin-15 receptor alpha subunit (IL15RA, IL15Rα), Interleukin-2 receptor beta subunit (IL2RB, IL2Rβ), which is associated with JAK1 and Interleukin receptor gamma subunit, which is associated with JAK3 (Johnston et al. 1995). This is a black box event since the mechanism by which IL15 promotes JAK phosphorylation is unclear.
Inputs: IL15RA:IL15:IL2RB:JAK1:IL2RG:JAK3 [plasma membrane] + 2 ATP [cytosol]
Outputs: IL15:IL15RA:IL2RB:p-Y-JAK1:IL2RG:p-JAK3 [plasma membrane] + 2 ADP [cytosol]
Catalyst: IL15RA:IL15:IL2RB:JAK1:IL2RG:JAK3 [plasma membrane], transmembrane receptor protein tyrosine kinase activity (EC 2.7.10.1)
Where:
  IL15:IL15RA:IL2RB:p-Y-JAK1:IL2RG:p-JAK3 = complex of IL15:IL15RA, IL2RG:p-JAK3, IL2RB:p-JAK1
  IL2RG:p-JAK3 = complex of p-JAK3, IL2RG
  p-JAK3: with phosphorylated residue
  IL2RB:p-JAK1 = complex of p-JAK1 {phosphorylated residue}, IL2RB
PMID: 7568001, 28066259
Leads to: step 4

(4) IL2RB and IL2RG are phosphorylated
Inferred from mouse: Interleukin-2 receptor subunit beta (IL2RB, IL2Rβ) and Cytokine receptor common subunit gamma (IL2RG, IL2Rγ) is tyrosine phosphorylated after Interleukin-15 (IL15) / IL15 receptor complex interaction (Adunyah et al. 1997, Zambricki et al. 2005). More in detail, human and mouse IL15 have 70.2% amino acid sequence similarity and exhibit similar trans-presentation mechanism, signal transduction machinery and biological activities. Similarly, human IL15 shows cross-reactivity with mouse cells and it was demonstrated that human and mouse IL15 showed similar responses in mouse models (Stoklasek et al. 2006) (Patidar et al. data not published). This is a black box event because more evidence to support this reaction is needed.
Inputs: IL15:IL15RA:IL2RB:p-Y-JAK1:IL2RG:p-JAK3 [plasma membrane] + 2 ATP [cytosol]
Outputs: 2 ADP [cytosol] + IL15:IL15RA:p-Y-IL2RB:p-Y-JAK1:p-Y-IL2RG:p-Y-JAK3 [plasma membrane]
Where:
  IL15:IL15RA:p-Y-IL2RB:p-Y-JAK1:p-Y-IL2RG:p-Y-JAK3 = complex of p-JAK1 {O4'-phospho-L-tyrosine}, IL15:IL15RA, p-Y-IL2RB, p-Y-JAK3, p-Y-IL2RG
  p-Y-IL2RB: with O4'-phospho-L-tyrosine
  p-Y-JAK3: with O4'-phospho-L-tyrosine
  p-Y-IL2RG: with O4'-phospho-L-tyrosine
PMID: 16212621, 9126349, 17056533
Leads to: step 5, step 11

(5) SHC binds to the IL15-IL15 receptor
Inferred from mouse: Coimmunoprecipitation studies show that SHC transforming protein 1 (SHC1) associates with Interleukin-2 receptor subunit beta (IL2RB, IL2Rβ) as part of the Interleukin-2 (IL2) receptor complex (Gadina et al. 2000). Similar binding in IL15 receptor complex can be inferred from IL15 stimulates SHC1 phosphorylation (Zambricki et al. 2005). More in detail, human and mouse IL15 have 70.2% amino acid sequence similarity and exhibit similar trans-presentation mechanism, signal transduction machinery and biological activities. Similarly, human IL15 shows cross-reactivity with mouse cells and it was demonstrated that human and mouse IL15 showed similar responses in mouse models (Stoklasek et al. 2006) (Patidar et al. data not published). IL15 helps in B cell proliferation via two pathways: IL15–STAT5 and IL15–SHC–Ras–Raf–ERK pathway (Patidar et al. 2016).This is a black box event because there is no direct evidence of SHC1 binding after IL15 stimulation.
Inputs: IL15:IL15RA:p-Y-IL2RB:p-Y-JAK1:p-Y-IL2RG:p-Y-JAK3 [plasma membrane] + SHC1(1-583) [cytosol]
Outputs: IL15:IL15RA:p-Y-IL2RB:p-Y-JAK1:p-Y-IL2RG:p-Y-JAK3:SHC1 [plasma membrane]
Where:
  IL15:IL15RA:p-Y-IL2RB:p-Y-JAK1:p-Y-IL2RG:p-Y-JAK3:SHC1 = complex of IL15:IL15RA:p-Y-IL2RB:p-Y-JAK1:p-Y-IL2RG:p-Y-JAK3, SHC1(1-583)
PMID: 10849428, 16212621, 27325459
Leads to: step 6

(6) IL15:IL15RA:p-Y-IL2RB:p-Y-JAK1:p-Y-IL2RG:p-Y-JAK3 phosphorylates SHC1
Inferred from mouse: Interleukin-15 (IL15) stimulates the phosphorylation of SHC1 bound to Interleukin-2 receptor subunit beta (IL2RB, IL2Rβ) (Zambricki et al 2005), which is a component of the IL15 and IL2 receptor complexes (Bennet et al. 1994, Li et al. 1994). More in detail, human and mouse IL15 have 70.2% amino acid sequence similarity and exhibit similar trans-presentation mechanism, signal transduction machinery and biological activities. Similarly, human IL15 shows cross reactivity with mouse cells and it was demonstrated that human and mouse IL15 showed similar responses in mouse models (Stoklasek et al. 2006) (Patidar et al. data not published).
Inputs: IL15:IL15RA:p-Y-IL2RB:p-Y-JAK1:p-Y-IL2RG:p-Y-JAK3:SHC1 [plasma membrane] + ATP [cytosol]
Outputs: ADP [cytosol] + IL15:IL15RA:p-Y-IL2RB:p-Y-JAK1:p-Y-IL2RG:p-Y-JAK3:p-Y-SHC1 [plasma membrane]
Catalyst: IL15:IL15RA:p-Y-IL2RB:p-Y-JAK1:p-Y-IL2RG:p-Y-JAK3:SHC1 [plasma membrane], transmembrane receptor protein tyrosine kinase activity (EC 2.7.10.1)
Where:
  IL15:IL15RA:p-Y-IL2RB:p-Y-JAK1:p-Y-IL2RG:p-Y-JAK3:p-Y-SHC1 = complex of IL15:IL15RA:p-Y-IL2RB:p-Y-JAK1:p-Y-IL2RG:p-Y-JAK3, p-Y-SHC1
  p-Y-SHC1: with O4'-phospho-L-tyrosine
PMID: 16212621, 8041791, 8264620, 17056533
Leads to: step 7

(7) IL15:IL15RA:p-Y-IL2RB:p-Y-JAK1:p-Y-IL2RG:p-Y-JAK3:p-Y-SHC1 binds GRB2
Inferred from mouse:GRB2 is recruited by phosphorylated SHC1 in the IL15 receptor complex (Zambricki et al. 2005, Gadina et al. 2000), as it is in the Interleukin-2 receptor complex (Li et al. 1994, Bennett et al. 1994).More in detail, human and mouse IL15 have 70.2% amino acid sequence similarity and exhibit similar trans-presentation mechanism, signal transduction machinery and biological activities. Similarly, human IL15 shows cross-reactivity with mouse cells and it was demonstrated that human and mouse IL15 showed similar responses in mouse models (Stoklasek et al. 2006) (Patidar et al. data not published).
Inputs: GRB2 [cytosol] + IL15:IL15RA:p-Y-IL2RB:p-Y-JAK1:p-Y-IL2RG:p-Y-JAK3:p-Y-SHC1 [plasma membrane]
Outputs: IL15:IL15RA:p-Y-IL2RB:p-Y-JAK1:p-Y-IL2RG:p-Y-JAK3:p-Y-SHC1:GRB2 [plasma membrane]
Where:
  IL15:IL15RA:p-Y-IL2RB:p-Y-JAK1:p-Y-IL2RG:p-Y-JAK3:p-Y-SHC1:GRB2 = complex of GRB2, IL15:IL15RA:p-Y-IL2RB:p-Y-JAK1:p-Y-IL2RG:p-Y-JAK3:p-Y-SHC1
PMID: 10849428, 16212621, 8041791, 8264620, 17056533
Leads to: step 8, step 10

(8) IL15:IL15RA:IL2RB:JAK1:IL2RG:p-JAK3:p-Y-SHC1:GRB2 binds GAB2
Inferred from mouse: GRB2 associated binding protein 2 (GAB2) is believed to bind and be phosphorylated in response to Interleukin-2 (IL2) and Interleukin-15 (IL15) stimulation. Its phosphorylation is greatly diminished by mutation of the site in the Interleukin-2 Receptor beta chain (Y338F) (IL2RB, IL2Rβ) that recruits SHC transforming protein 1 (SHC1) (Gadina et al.2000, Wöhrle et al.2009, Gesbert et al. 1998, Brockdorff et al. 2001). GAB2 is a phosphoprotein that is suggested to associates with PI3kinase, Growth factor receptor-bound protein 2 (GRB2) and Tyrosine protein phosphatase non-receptor type 11 (PTPN11 or SHP2) in T and Natural Killer (NK) cells (Gu et al. 2000).This is a black box event because GAB2 binding is inferred from IL15 stimulation of GAB2 phosphorylation (Brockdorff et al. 2001). More in detail, human and mouse IL15 have 70.2% amino acid sequence similarity and exhibit similar trans-presentation mechanism, signal transduction machinery and biological activities. Similarly, human IL15 shows cross-reactivity with mouse cells and it was demonstrated that human and mouse IL15 showed similar responses in mouse models (Stoklasek et al. 2006) (Patidar et al. data not published).
Inputs: IL15:IL15RA:p-Y-IL2RB:p-Y-JAK1:p-Y-IL2RG:p-Y-JAK3:p-Y-SHC1:GRB2 [plasma membrane] + GAB2 [cytosol]
Outputs: IL15:IL15RA:p-Y-IL2RB:p-Y-JAK1:p-Y-IL2RG:p-Y-JAK3:p-Y-SHC1:GRB2:GAB2 [plasma membrane]
Where:
  IL15:IL15RA:p-Y-IL2RB:p-Y-JAK1:p-Y-IL2RG:p-Y-JAK3:p-Y-SHC1:GRB2:GAB2 = complex of IL15:IL15RA:p-Y-IL2RB:p-Y-JAK1:p-Y-IL2RG:p-Y-JAK3:p-Y-SHC1:GRB2, GAB2
PMID: 11340297, 10849428, 19523893, 9660791, 10982827
Leads to: step 9

(9) GAB2 is activated
Inferred from mouse: GRB2 associated binding protein 2 (GAB2) is phosphorylated in response to Interleukin-2 (IL2) and Interleukin-15 (IL15) stimulation. Its phosphorylation is greatly diminished by mutation of the Y338 site in Interleukin-2 Receptor beta chain (IL2RB, IL2Rβ) that recruits SHC transforming protein 1 (SHC1) (Gadina et al. 2000, Wöhrle et al. 2009, Gesbert et al. 1998, Brockdorff et al. 2001). The core Interleukin-15 (IL15) receptor complex consists of IL15, Interleukin-15 receptor alpha subunit (IL15RA, IL15Rα), Interleukin-2 receptor beta subunit (IL2RB, IL2Rβ), which is associated with JAK1 and Interleukin-2 receptor gamma subunit (IL2RG, IL2Rγ), which is associated with JAK3 (Johnston et al. 1995). In this event, the IL15 receptor complex also includes phosphorylated SHC1, GRB2 and GAB2. This is a black box event because the kinase responsible for GAB2 phosphorylation has not been demonstrated.
Inputs: IL15:IL15RA:p-Y-IL2RB:p-Y-JAK1:p-Y-IL2RG:p-Y-JAK3:p-Y-SHC1:GRB2:GAB2 [plasma membrane] + ATP [cytosol]
Outputs: ADP [cytosol] + IL15:IL15RA:p-Y-IL2RB:p-Y-JAK1:p-Y-IL2RG:p-Y-JAK3:p-Y-SHC1:GRB2:p-Y-GAB2 [plasma membrane]
Catalyst: IL15:IL15RA:p-Y-IL2RB:p-Y-JAK1:p-Y-IL2RG:p-Y-JAK3:p-Y-SHC1:GRB2:GAB2 [plasma membrane], transmembrane receptor protein tyrosine kinase activity (EC 2.7.10.1)
Where:
  IL15:IL15RA:p-Y-IL2RB:p-Y-JAK1:p-Y-IL2RG:p-Y-JAK3:p-Y-SHC1:GRB2:p-Y-GAB2 = complex of IL15:IL15RA:p-Y-IL2RB:p-Y-JAK1:p-Y-IL2RG:p-Y-JAK3:p-Y-SHC1:GRB2, p-Y-GAB2
  p-Y-GAB2: with O4'-phospho-L-tyrosine
PMID: 11340297, 10849428, 19523893, 7568001, 9660791

(10) GRB2 binds SOS
Son of sevenless homolog 2 (SOS2) is believed to bind the Interleukin-15 (IL15) receptor complex (Mishra et al. 2014). This is inferred from the binding of GRB2 to Interleukin-2 receptor beta subunit (IL2RB, IL2Rβ) in the IL15 receptor complex (Zambricki et al. 2005) and Interleukin-2 receptor complex (Zhu et al. 1994) and from events that follow SHC-GRB2 association in IL2 receptor signaling. The Interleukin-15 (IL15) receptor complex consists mainly of IL15, Interleukin-15 receptor alpha subunit (IL15RA, IL15Rα), Interleukin-2 receptor beta subunit (IL2RB, IL2Rβ), which is associated with JAK1 and Interleukin receptor gamma subunit, which is associated with JAK3 (Johnston et al. 1995). In IL2 signaling, the resulting GRB2:SOS complex activates the Ras-Raf pathway (Zhu et al. 1994) and is believed to participate in similar events in IL15 signaling (Anduyah et al. 1997, Mishra et al. 2014). This is a black box event because SOS1 binding to GRB2 in response to IL15 has not been demonstrated.
Inputs: IL15:IL15RA:p-Y-IL2RB:p-Y-JAK1:p-Y-IL2RG:p-Y-JAK3:p-Y-SHC1:GRB2 [plasma membrane] + SOS1, SOS2 [cytosol]
Outputs: IL15:IL15RA:p-Y-IL2RB:p-Y-JAK1:p-Y-IL2RG:p-Y-JAK3:p-Y-SHC1:GRB2:SOS [plasma membrane]
Where:
  SOS1, SOS2 = any of SOS1, SOS2
  IL15:IL15RA:p-Y-IL2RB:p-Y-JAK1:p-Y-IL2RG:p-Y-JAK3:p-Y-SHC1:GRB2:SOS = complex of 2 IL15:IL15RA:p-Y-IL2RB:p-Y-JAK1:p-Y-IL2RG:p-Y-JAK3:p-Y-SHC1:GRB2, SOS1, SOS2
PMID: 16212621, 9126349, 24737791, 8119884

(11) IL15:IL15RA:p-Y-IL2RB:p-Y-JAK1:p-Y-IL2RG:p-Y-JAK3 binds STAT3 and STAT5
Signal transducer and activator of transcription 3 (STAT3), Signal transducer and activator of transcription 5A and 5B (STAT5) are believed to bind the Interleukin-15 (IL15) receptor complex, which consists of IL15, Interleukin-15 receptor alpha subunit (IL15RA, IL15Rα), Interleukin-2 receptor beta subunit (IL2RB, IL2Rβ), which is associated with JAK1 and Interleukin receptor gamma subunit, which is associated with JAK3 (Johnston et al. 1995). This is a black-box event because STAT binding is inferred from their subsequent phosphorylation.
Inputs: STAT3,STAT5,(STAT3:STAT5) [cytosol] + IL15:IL15RA:p-Y-IL2RB:p-Y-JAK1:p-Y-IL2RG:p-Y-JAK3 [plasma membrane]
Outputs: IL15:IL15RA:p-Y-IL2RB:p-Y-JAK1:p-Y-IL2RG:p-Y-JAK3:STAT3,STAT5,(STAT3:STAT5) [plasma membrane]
Where:
  STAT3,STAT5,(STAT3:STAT5) = any of STAT3, STAT5, STAT3:STAT5A,STAT5B
  STAT5 = any of STAT5A, STAT5B
  STAT3:STAT5A,STAT5B = complex of STAT5, STAT3
  IL15:IL15RA:p-Y-IL2RB:p-Y-JAK1:p-Y-IL2RG:p-Y-JAK3:STAT3,STAT5,(STAT3:STAT5) = complex of STAT3,STAT5,(STAT3:STAT5), IL15:IL15RA:p-Y-IL2RB:p-Y-JAK1:p-Y-IL2RG:p-Y-JAK3
PMID: 7568001
Leads to: step 12

(12) STAT3 is phosphorylated after IL15-IL15 receptor interaction
Signal transducer and activator of transcription 3 (STAT3) and Signal transducer and activator of transcription 5A or 5B (STAT5A,STAT5B or STAT5) are phosphorylated after Interleukin 15 (IL15) stimulation of the IL15 receptor complex (Johnston et al. 1995, Lin et al. 1995, Okada et al. 2015, Cooley et al. 2015, Krolopp et al. 2016), which consists of IL15, Interleukin-15 receptor subunit alpha (IL15RA, IL15Rα), Interleukin 2 receptor beta subunit (IL2RB, IL2Rβ), Tyrosine protein kinase JAK1 (JAK1), Cytokine receptor common subunit gamma (IL2RG, IL2Rγ) and Tyrosine protein kinase JAK3 (JAK3).
Treatment of human T cells with Interleukin 15 (IL15) and Interleukin 2 (IL2) resulted in the tyrosine phosphorylation of JAK1 and JAK3. Additionally, there was a rapid induction of DNA binding complexes that contained STAT3 and STAT5, both of which were tyrosine phosphorylated (Johnston et al. 1995).This is a black-box event because it is not clear which receptor-associated kinase is responsible for STAT phosphorylation.
Inputs: IL15:IL15RA:p-Y-IL2RB:p-Y-JAK1:p-Y-IL2RG:p-Y-JAK3:STAT3,STAT5,(STAT3:STAT5) [plasma membrane] + 2 ATP [cytosol]
Outputs: 2 ADP [cytosol] + IL15:IL15RA:p-Y-IL2RB:p-Y-JAK1:p-Y-IL2RG:p-Y-JAK3:p-Y-STAT3,p-STAT5,(p-Y-STAT3:p-STAT5) [plasma membrane]
Catalyst: IL15:IL15RA:p-Y-IL2RB:p-Y-JAK1:p-Y-IL2RG:p-Y-JAK3:STAT3,STAT5,(STAT3:STAT5) [plasma membrane], transmembrane receptor protein tyrosine kinase activity (EC 2.7.10.1)
Where:
  IL15:IL15RA:p-Y-IL2RB:p-Y-JAK1:p-Y-IL2RG:p-Y-JAK3:p-Y-STAT3,p-STAT5,(p-Y-STAT3:p-STAT5) = complex of p-Y-STAT3,p-STAT5,(p-Y-STAT3:p-STAT5), IL15:IL15RA:p-Y-IL2RB:p-Y-JAK1:p-Y-IL2RG:p-Y-JAK3
  p-Y-STAT3,p-STAT5,(p-Y-STAT3:p-STAT5) = any of p-Y705-STAT3(2-770), p-Y694-STAT5A, p-STAT5B, p-Y-STAT3:p-STAT5A,p-STAT5B
  p-Y705-STAT3(2-770): with O4'-phospho-L-tyrosine at 705
  p-Y694-STAT5A, p-STAT5B = any of p-Y694-STAT5A, p-STAT5B
  p-Y694-STAT5A: with O4'-phospho-L-tyrosine at 694
  p-STAT5B: with phosphorylated residue
  p-Y-STAT3:p-STAT5A,p-STAT5B = complex of p-Y705-STAT3(2-770), p-Y694-STAT5A, p-STAT5B
PMID: 7568001, 26500048, 25582338, 7719938, 28066259
Leads to: step 13

(13) p-STAT3 dissociates from IL15:IL15R
Phosphorylated Signal transducer and activator of transcription 3 (STAT3) and Signal transducer and activator of transcription 5A/5B (STAT5A and STAT5B, respectively, or STAT5) dissociate from the Interleukin-15 (IL15) receptor complex, which consists of IL15, Interleukin-15 receptor subunit alpha (IL15RA, IL15Rα), Interleukin-2 receptor beta subunit (IL2RB, IL2Rβ), Tyrosine-protein kinase JAK1 (JAK1), Cytokine receptor common subunit gamma (IL2RG, IL2Rγ) and Tyrosine-protein kinase JAK3 (JAK3). Recombinant IL15 (10 ng/mL) induces the translocation of pSTAT3 to the nucleus (Giron Michel et al. 2003). In mast cells, IL15-stimulated STAT5 activation has been suggested to involve Tyrosine protein kinase JAK2 (JAK2) rather than JAK1/JAK3 signaling (Waldman & Tagaya 1999). More in detail, mast cells have unique receptors for IL15 i.e., IL15 Receptor X (IL15RX). Binding of IL15 with IL15 RX (Tagaya et al. 1996) on mast cells induces mast cell growth by activation of JAK2/STAT5 pathways and mast cell differentiation by Non-receptor tyrosine-protein kinase TYK2/Signal transducer and activator of transcription 6/Interleukin-4 pathway(TYK2/STAT6/IL4 pathway) (Jackson et al. 2005). This is black box event because dissociation is inferred from the identification of STAT3 and STAT5 in DNA binding complexes after IL15 stimulation (Johnston et al. 1995, Giron Michel et al. 2003).
Inputs: IL15:IL15RA:p-Y-IL2RB:p-Y-JAK1:p-Y-IL2RG:p-Y-JAK3:p-Y-STAT3,p-STAT5,(p-Y-STAT3:p-STAT5) [plasma membrane]
Outputs: p-Y705-STAT3(2-770) [cytosol] + IL15:IL15RA:p-Y-IL2RB:p-Y-JAK1:p-Y-IL2RG:p-Y-JAK3 [plasma membrane] + p-Y694-STAT5A, p-STAT5B [cytosol]
PMID: 16047340, 7568001, 10358752, 12623850, 8890166
Leads to: step 14

(14) p-Y-STAT3 binds p-STAT5
Signal transducer and activator of transcription 3 (STAT3) is believed to bind Signal transducer and activator of transcription 5A/5B (STAT5). IL15 stimulation leads to the formation of DNA binding complexes that contain STAT3 and STAT5 (Johnston et al. 1995, Giron-Michel et al. 2003). This is a black box event because dimer formation is inferred from STAT3 and STAT5 co-occurrence in DNA binding complexes.
Inputs: p-Y705-STAT3(2-770) + p-Y694-STAT5A, p-STAT5B
Outputs: p-Y-STAT3:p-STAT5A,p-STAT5B
Compartment: cytosol
PMID: 7568001, 10358752, 12623850
Leads to: step 15

(15) p-Y-STAT3:p-STAT5 translocates to the nucleus
Signal transducer and activator of transcription 3 (STAT3) and Signal transducer and activator of transcription 5A/5B (STAT5A and STAT5B respectively or STAT5) dimers translocate from the cytosol to the nucleoplasm. 10 ng/mL Interleukin-15 (IL15) induces the nuclear localization of phosphorylated STAT3, unless inhibited by neutralizing anti-IL15 or anti-Interleukin receptor alpha subunit (IL15RA, IL15Rα) mAbs (Giron Michel et al.2003, Johnston et al. 1995).This is a black box event because nuclear translocation of phosphorylated STAT3:STAT5 dimers has not been demonstrated but is inferred from other Jak-Stat signaling events.
Inputs: p-Y-STAT3:p-STAT5A,p-STAT5B [cytosol]
Outputs: p-Y-STAT3:p-STAT5A,p-STAT5B [nucleoplasm]
PMID: 7568001, 12623850

(16) Internalization IL15-IL15Ralpha
The formation of Interleukin-15/Interleukin-15 receptor alpha complexes (IL15:IL15RA or IL15: IL15Rα) on cell surfaces induce a trans-endosomal recycling of IL15 leading to the persistence of surface-bound IL15 due to the constant reappearance of IL15 on plasma membranes. This complex contributes to the long survival of T cells expressing IL15RA after IL15 withdrawal (Dubois et al. 2000). This is a black box event since the details of other potential receptors and proteins participating in this event, remain unclear. It is shown similar patterns for other interleukins (i.e: Interleukin-12, Chiaruttini et al. 2016).
Inputs: IL15RA:IL15:IL2RB:JAK1:IL2RG:JAK3 [plasma membrane]
Outputs: IL15RA:IL15:IL2RB:JAK1:IL2RG:JAK3 [endosome]
PMID: 12433361, 26972013

(17) IL15 binds IL2RB:JAK1 and IL2RG:JAK3
The Interleukin-15 (IL15) / Interleukin-15 receptor subunit alpha (IL15RA, IL15Rα) complex binds Interleukin-2 receptor subunit beta (IL2RB, IL2Rβ), which is associated with Tyrosine-protein kinase JAK1 (JAK1) and Cytokine receptor common subunit gamma (IL2RG, IL2Rγ), which is associated with Tyrosine-protein kinase JAK3 (JAK3) (Johnston et al. 1995). The heterodimer of IL2RB and IL2RG can bind IL15 with low affinity but high affinity binding requires a third component, IL15RA (Giri et al. 1994, 1995, Anderson et al. 1995). This is a Black Box Event because it is not clear whether the β and γ subunits pre-associate before binding IL15:IL15RA.
Inputs: IL2RG:JAK3 [plasma membrane] + IL2RB:JAK1 [plasma membrane] + IL15 [extracellular region]
Outputs: IL15:IL2RB:JAK1:IL2RG:JAK3 [plasma membrane]
Where:
  IL15:IL2RB:JAK1:IL2RG:JAK3 = complex of IL2RG:JAK3, IL2RB:JAK1, IL15
PMID: 8530383, 7568001, 8026467, 7641685
Follows, from another pathway: IL2RB binds JAK1 (in Interleukin-2 signaling); IL2RG binds JAK3 (in Interleukin-2 signaling)

Participating genes (14): GAB2, GRB2, IL15, IL15RA, IL2RB, IL2RG, JAK1, JAK3, SHC1, SOS1, SOS2, STAT3, STAT5A, STAT5B